CTP biosynthesis via de novo pathway in Burkholderia pseudomallei (strain 668)

Class: Pyrimidine metabolism

Sub-pathway: UDP from UMP (UMPK route)
Step 1 of 1: Uridylate kinase, gene pyrH (BURPS668_2435), UniProt A3NAU6, EC 2.7.4.22
  UMP + ATP = UDP + ADP [RHEA:24400]
  Regulation: Inhibited by UTP.
  Location: Cytoplasm
  Function: Catalyzes the reversible phosphorylation of UMP to UDP.
  Evidence for the pathway: by sequence model
